MKNK2 (MAP kinase interacting serine/threonine kinase 2)
Signalling relations curated in SPIKE. Organism: Homo sapiens.

Upstream: ERK activates (+) MKNK2 by phosphorylation [Klann 2004, PMID 15550948]
Upstream: MAPK14 activates (+) MKNK2 by phosphorylation [Klann 2004, PMID 15550948]
Interacts with: RPL7A (Y2H) [PMID 20936779]; ESR2 (IP) [PMID 11013076, 16189514]; MAPK14 (Y2H) [PMID 20936779]